A compound

Reactions
this compound + H2O <=> UMP + alpha-D-Aldose 1-phosphate (R03986, EC 3.6.1.45)
UTP + alpha-D-Aldose 1-phosphate <=> Diphosphate + this compound (R08845, EC 2.7.7.64)

Name of this compound: UDP-sugar
KEGG compound C05227
Also called: UDP-monosaccharide

Comment
Generic compound in reaction hierarchy

Cross-references
PubChem: 7624
